pyruvate fermentation to ethanol III

Source: MetaCyc pathway diagram

Identifier: PWY-6587

Processes:
1. pyruvate + coenzyme A + 2 an oxidized ferredoxin [iron-sulfur] cluster <=> CO2 + 2 a reduced ferredoxin [iron-sulfur] cluster + H+ + acetyl-CoA
   catalysed by: pyruvate synthase (PorA, PorC, PorB, PorD); PfoA (needs or is activated by thiamine diphosphate, a [4Fe-4S] iron-sulfur cluster) (inhibited by acetyl-CoA); pyruvate decarboxylase / pyruvate ferredoxin oxidoreductase (PorB, PorG, PorA, PorD); pyruvate synthase; pyruvate-ferredoxin oxidoreductase; pyruvate:ferredoxin oxidoreductase (PorE, PorA, PorD, PorG, PorB); PfoA (needs or is activated by thiamine diphosphate) (inhibited by coenzyme A); Cre11.g473950.t1.1; pyruvate synthase (PorC, PorB, PorA, PorD); pyruvate:ferredoxin oxidoreductase (PorD, PorC, PorA, PorB) (needs or is activated by thiamine diphosphate, a [2Fe-2S] iron-sulfur cluster, a [4Fe-4S] iron-sulfur cluster) (inhibited by nitrite); pyruvate:ferredoxin oxidoreductase (α subunit, β subunit) (needs or is activated by thiamine diphosphate, a [4Fe-4S] iron-sulfur cluster) (inhibited by coenzyme A); OFOR (2-oxoacid:ferredoxin oxidoreductase α subunit, 2-oxoacid:ferredoxin oxidoreductase β subunit); pyruvate:ferredoxin oxidoreductase
2. acetyl-CoA + H+ + NADH <=> acetaldehyde + coenzyme A + NAD+
   catalysed by: AdhE; aldehyde dehydrogenase; acetaldehyde dehydrogenase; CmtH; 133318 [chloroplast]; DmpF; MhpF; AdhE (needs or is activated by NAD+, Fe2+, 3-pyridinecarboxaldehyde adenine dinucleotide, a thiol) (inhibited by AMP, ADP-D-ribose, benzaldehyde, guaiacol); TodI; EutE
3. H+ + acetaldehyde + NADH <=> ethanol + NAD+
   catalysed by: alcohol dehydrogenase III; alcohol dehydrogenase; FadH (needs or is activated by Zn2+) (inhibited by EDTA); 133318 [chloroplast]; AdhE; alcohol dehydrogenase 2 (inhibited by 4-methylpyrazole, a sulfoxide, N-isopropylformamide); alcohol dehydrogenase (inhibited by pyrazole); Adh; EutG; UDPGDH; alcohol dehydrogenase I; alcohol dehydrogenase II; AdhP (inhibited by pyrazole, 4-methylpyrazole); alcohol dehydrogenase V; FurX
